MNXR187213: mannan 1,4-mannobiosidase

Reaction: a beta-(1,4)-mannan oligosaccharide (MNXM1102100) + H2O (WATER) = 2 D-mannobiose (MNXM1107294)
Not balanced or not checked.
Compounds:
- a beta-(1,4)-mannan oligosaccharide (MNXM1102100; metacycM:Short-Mannan), C24H40O21*2, charge 0, SMILES [*]O[C@@H]1O[C@H](CO)[C@@H](O[C@@H]2O[C@H](CO)[C@@H](O[C@@H]3O[C@H](CO)[C@@H](O[C@@H]4O[C@H](CO)[C@@H](O[*])[C@H](O)[C@@H]4O)[C@H](O)[C@@H]3O)[C@H](O)[C@@H]2O)[C@H](O)[C@@H]1O
- H2O (WATER; mnx:WATER), H2O, charge 0, SMILES [H]O[H]
- D-mannobiose (MNXM1107294; chebi:25164), C12H22O11, charge 0, SMILES OC[C@H]1O[C@@H](O[C@H]2[C@H](O)[C@H](O)C(O)O[C@@H]2CO)[C@@H](O)[C@@H](O)[C@@H]1O
EC numbers: 3.2.1.100 (mannan 1,4-mannobiosidase)

The same reaction in each source database:
- ModelSEED rxn47007: H2O + Mannan = 2 mannobiose
